Reaction: (2R)-3-sulfolactate:NAD+ oxidoreductase
KEGG reaction R07136

## Equation
(2R)-3-Sulfolactate + NAD+ <=> 3-Sulfopyruvate + NADH + H+

## Compounds
  NAD+ (C00003, C21H28N7O14P2)
  NADH (C00004, C21H29N7O14P2)
  H+ (C00080, H)
  3-Sulfopyruvate (C05528, C3H4O6S)
  (2R)-3-Sulfolactate (C11537, C3H6O6S)

## Substrate-product pairs
  NAD+ / NADH (RC00001)
  3-Sulfopyruvate / (2R)-3-Sulfolactate (RC00031)

## Pathways
  Cysteine and methionine metabolism (map00270)
  Sulfoquinovose metabolism (map00566)
  Methane metabolism (map00680)
  Metabolic pathways (map01100)
  Microbial metabolism in diverse environments (map01120)
  Biosynthesis of cofactors (map01240)

## Modules
  Coenzyme M biosynthesis (M00358)

## Enzymes
  L-2-hydroxycarboxylate dehydrogenase (NAD+) (EC 1.1.1.337)
  1.1.1.97 3-hydroxybenzyl-alcohol dehydrogenase (EC 1.1.1.37)

## Orthologs
  malate dehydrogenase (mdh, K00024): E. coli mdh
  malate dehydrogenase (MDH1, K00025): human MDH1; Arabidopsis c-NAD-MDH1, c-NAD-MDH2, c-NAD-MDH3
  malate dehydrogenase (MDH2, K00026): human MDH2; budding yeast MDH3, MDH1, MDH2; Arabidopsis mMDH1, PMDH1, mMDH2, MDH, PMDH2
  L-2-hydroxycarboxylate dehydrogenase (NAD+) (comC, K05884)

## Cross-references
  RHEA: 15536
